Reaction: Protein <=> Selenomethionyl-tRNA(Met)
KEGG reaction R00172

Equation
Protein <=> Selenomethionyl-tRNA(Met)

Compounds
  Protein (C00017, C2H4NO2R(C2H2NOR)n)
  Selenomethionyl-tRNA(Met) (C05336, C20H30N6O11PSeR(C5H8O6PR)n)

Comment
  incomplete reaction
